# 2-oxopropyl-CoM reductase (carboxylating)
EC 1.8.1.5
Class: Oxidoreductases > Acting on a sulfur group of donors > With NAD+ or NADP+ as acceptor
Systematic name: 2-sulfanylethane-1-sulfonate,acetoacetate:NADP+ oxidoreductase (decarboxylating)
Also called: NADPH:2-(2-ketopropylthio)ethanesulfonate oxidoreductase/carboxylase; NADPH:2-ketopropyl-coenzyme M oxidoreductase/carboxylase; 2-mercaptoethanesulfonate,acetoacetate:NADP+ oxidoreductase (decarboxylating)

## Reaction
  CoM + acetoacetate + NADP+ = 2-oxopropyl-CoM + CO2 + NADPH

## Reactions in KEGG
  Coenzyme M + Acetoacetate + NADP+ <=> 2-Oxopropyl-CoM + CO2 + NADPH + H+ (R05713)

## Substrates
  CoM; acetoacetate; NADP+

## Products
  2-oxopropyl-CoM; CO2; NADPH

## Comment
  Also acts on thioethers longer in chain length on the oxo side, e.g. 2-oxobutyl-CoM, but this portion must be attached to CoM (2-sulfanylethane-1-sulfonate); no CoM analogs will substitute. This enzyme forms component II of a four-component enzyme system {comprising EC 4.4.1.23 (2-hydroxypropyl-CoM lyase; component I), EC 1.8.1.5 [2-oxopropyl-CoM reductase (carboxylating); component II], EC 1.1.1.268 [2-(R)-hydroxypropyl-CoM dehydrogenase; component III] and EC 1.1.1.269 [2-(S)-hydroxypropyl-CoM dehydrogenase; component IV]} that is involved in epoxyalkane carboxylation in Xanthobacter sp. strain Py2.

## Orthologs
  2-oxopropyl-CoM reductase (carboxylating) (xecC, K22364)

## History
  EC 1.8.1.5 created 2001

## References
  Allen JR et al. A role for coenzyme M (2-mercaptoethanesulfonic acid) in a bacterial pathway of aliphatic epoxide carboxylation. Proc Natl Acad Sci U S A 96:8432-7 (1999) PMID:10411892
  Clark DD et al. Characterization of five catalytic activities associated with the NADPH:2-ketopropyl-coenzyme M [2-(2-ketopropylthio)ethanesulfonate] oxidoreductase/carboxylase of the Xanthobacter strain Py2 epoxide carboxylase system. Biochemistry 39:1294-304 (2000) PMID:10684609
